PpGpp biosynthesis in Escherichia coli O17:K52:H18 (strain UMN026 / ExPEC)

Class: Purine metabolism

Sub-pathway: ppGpp from GTP
Step 2 of 2: Guanosine-5'-triphosphate,3'-diphosphate pyrophosphatase, gene gppA (ECUMN_4303), UniProt B7NF84, EC 3.6.1.40
  guanosine 3'-diphosphate 5'-triphosphate + H2O = guanosine 3',5'-bis(diphosphate) + phosphate + H(+) [RHEA:13073]
  Function: Catalyzes the conversion of pppGpp to ppGpp. Guanosine pentaphosphate (pppGpp) is a cytoplasmic signaling molecule which together with ppGpp controls the 'stringent response', an adaptive process that allows bacteria to respond to amino acid starvation, resulting in the coordinated regulation of numerous cellular activities.
  Evidence for the pathway: by sequence model
